EC 2.6.1.102: GDP-perosamine synthase

Reaction catalysed:
- GDP-alpha-D-perosamine + 2-oxoglutarate = GDP-4-dehydro-alpha-D-rhamnose + L-glutamate
Other names: GDP-4-keto-6-deoxy-D-mannose-4-aminotransferase
Comments:
- D-perosamine is one of several dideoxy sugars found in the O-specific polysaccharide of the lipopolysaccharide component of the outer membrane of Gram-negative bacteria.
- The enzyme catalyzes the final step in GDP-perosamine synthesis.
Class: Transferases (EC 2.-.-.-) > Transferring nitrogenous groups (EC 2.6.-.-) > Transaminases (EC 2.6.1.-)
Rhea reactions: GDP-alpha-D-perosamine + 2-oxoglutarate = GDP-4-dehydro-alpha-D-rhamnose + L-glutamate (RHEA:36779)
Cofactors recorded on its proteins: pyridoxal 5'-phosphate (3)
Pathways recorded on its proteins:
- Bacterial outer membrane biogenesis; LPS O-antigen biosynthesis (3)

Swiss-Prot proteins (3 in 3 organisms):
- Caulobacter vibrioides (strain ATCC 19089 / CIP 103742 / CB 15) (Caulobacter crescentus): per (Q9A9H3)
- Escherichia coli O157:H7: perA (Q7DBF3)
- Vibrio cholerae: rfbE (Q06953)
